Schematic representation in IPA of the ILK signalling pathway
Hydroxytyrosol as a Promising Ally in the Treatment of Fibromyalgia. Jorge A. Ramírez-Tejero, et al. Nutrients. 2020 Aug;12(8):2386. PMC7468876, Figure 2

Schematic representation in IPA of the ILK signalling pathway. Red indicates the overexpressed proteins in fibromyalgia (FM) fibroblasts and green indicates the underexpressed ones.

Possible Homo sapiens genes, matched automatically to the figure's text: PTEN, NCK2, RICTOR, PXN, TESK1, UNK, CASP3, MTOR, NACA, JUN, LEF1, VIM, CDH1, KRT18, BMP2, DSP, MMP9, MT-CO2
